The Colicin Immunity Protein (ColIP) Functional Family (TC 8.B.24)
============================================================

Transporter Classification Database family. Class 8: Accessory Factors Involved in Transport; subclass 8.B: Ribosomally synthesized protein/peptide toxins/agonists that target channels and carriers.

Proteins conferring immunity against pore-forming colicins are localized in the E. coli inner membrane. Their protective effects are mediated by direct interaction with the C-terminal domain of their cognate colicins. Cai, the immunity protein protecting E. coli against colicin A, contains four cysteine residues. Cai forms homodimers with four TMSs per subunit, and dimerization occurs via the third TMS. Co-expression of Cai with its target, the colicin A pore-forming domain (pfColA), in the inner membrane prevents the formation of intermolecular and intramolecular disulfide bonds, indicating that pfColA interacts with the dimer of Cai and modifies its conformation. When Cai is locked by disulfide bonds, it is no longer able to protect cells against colicin A (Zhang et al. 2010). This family includes several subfamilies with very different protein sizes, topologies (from 0 to 4 TMSs) and sequences, and their target proteins inhibit colicins that act in very different ways. Homology between members of these different subfamilies has not been established, so the ColIP family should be consider to be a functional superfamily.